Siderophore biosynthesis in Gibberella zeae (strain ATCC MYA-4620 / CBS 123657 / FGSC 9075 / NRRL 31084 / PH-1) (Wheat head blight fungus) (Fusarium graminearum)

Class: Siderophore biosynthesis

Member: Nonribosomal peptide synthetase 2, gene NPS2, UniProt I1RN14, EC 6.3.2.-
  Function: Nonribosomal peptide synthetase; part of the gene cluster that mediates the biosynthesis of hydroxamate-containing siderophores that play a critical role in virulence (PubMed:17043871, PubMed:17601875). Gibberella zeae produces extracellular coprogen-type siderophores as well as the intracellular siderophore ferricrocin (PubMed:17056706). The role of extracellular siderophores is to supply iron to the fungus during plant infection, and the intracellular ferricrocin is required for intracellular iron distribution and storage with a crucial role in ascus and ascospore development (PubMed:17043871, PubMed:17056706, PubMed:17601875). SID1 catalyzes the conversion of L-ornithine to N(5)-hydroxyornithine, the first step in the biosynthesis of all hydroxamate-containing siderophores (PubMed:20507510). The assembly of extracellular coprogen-type siderophores is performed by the nonribosomal peptide synthetase (NRPS) NPS6 whereas the intracellular siderophore ferricrocin is assembled by NPS2 (PubMed:17043871, PubMed:17056706, PubMed:17601875).
  Evidence for the pathway: experimental (PMID:17043871, PMID:17601875)
Member: Nonribosomal peptide synthetase 6, gene NPS6, UniProt I1RIV2, EC 6.3.2.-
  Function: Nonribosomal peptide synthetase; part of the gene cluster that mediates the biosynthesis of hydroxamate-containing siderophores that play a critical role in virulence (PubMed:17043871, PubMed:17601875). Gibberella zeae produces extracellular coprogen-type siderophores as well as the intracellular siderophore ferricrocin (PubMed:17056706). The role of extracellular siderophores is to supply iron to the fungus during plant infection, and the intracellular ferricrocin is required for intracellular iron distribution and storage with a crucial role in ascus and ascospore development (PubMed:17043871, PubMed:17056706, PubMed:17601875). SID1 catalyzes the conversion of L-ornithine to N(5)-hydroxyornithine, the first step in the biosynthesis of all hydroxamate-containing siderophores (PubMed:20507510). The assembly of extracellular coprogen-type siderophores is performed by the nonribosomal peptide synthetase (NRPS) NPS6 whereas the intracellular siderophore ferricrocin is assembled by NPS2 (PubMed:17043871, PubMed:17056706, PubMed:17601875).
  Evidence for the pathway: experimental (PMID:17056706)
Member: L-ornithine N(5)-monooxygenase, gene SID1, UniProt I1RN13, EC 1.14.13.196
  L-ornithine + NADPH + O2 = N(5)-hydroxy-L-ornithine + NADP(+) + H2O [RHEA:41508]
  L-ornithine + NADH + O2 = N(5)-hydroxy-L-ornithine + NAD(+) + H2O [RHEA:41512]
  Cofactors: FAD
  Evidence for the pathway: curator inference (PMID:20507510)
